Reaction: H(+) [side 1] + ADP [side 1] + 3-alpha-D-mannopyranosyl-alpha-D-mannopyranose [side 1] + phosphate [side 1] = ATP [side 1] + 3-alpha-D-mannopyranosyl-alpha-D-mannopyranose [side 2] + H2O [side 1]
Mass and charge balanced. Transport between compartments.
Compounds:
- H(+) (MNXM1; mnx:PROTON), H, charge 1, SMILES [H+]
- ADP (MNXM40333; chebi:456216), C10H12N5O10P2, charge -3, SMILES NC1=NC=NC2=C1N=CN2[C@@H]1O[C@H](COP(=O)([O-])OP(=O)([O-])[O-])[C@@H](O)[C@H]1O
- 3-alpha-D-mannopyranosyl-alpha-D-mannopyranose (MNXM4325; chebi:61663), C12H22O11, charge 0, SMILES OC[C@H]1O[C@H](O[C@@H]2[C@H](O)[C@@H](O)O[C@H](CO)[C@H]2O)[C@@H](O)[C@@H](O)[C@@H]1O
- phosphate (MNXM9; chebi:43474), HO4P, charge -2, SMILES [H]OP(=O)([O-])[O-]
- ATP (MNXM3; chebi:30616), C10H12N5O13P3, charge -4, SMILES NC1=NC=NC2=C1N=CN2[C@@H]1O[C@H](COP(=O)([O-])OP(=O)([O-])OP(=O)([O-])[O-])[C@@H](O)[C@H]1O
- H2O (WATER; mnx:WATER), H2O, charge 0, SMILES [H]O[H]

The same reaction in each source database:
- ModelSEED: H2O [inside] + ATP [inside] + 3-O-alpha-D-Mannopyranosyl-alpha-D-mannopyranose [outside] = ADP [inside] + Phosphate [inside] + H+ [inside] + 3-O-alpha-D-Mannopyranosyl-alpha-D-mannopyranose [inside]

Names: ATP phosphohydrolase (disaccharide-importing); 3.6.3.18-RXN.ce.metaexp.CPD-12789_CPD-12789; oligosaccharide-transporting ATPase
EC numbers: 3.6.3.18 (Transferred entry: 7.5.2.2)
Source identifiers: ModelSEED rxn18502
MetaNetX MNXR174822
